Pathway figure: Links between Breast and Thyroid Cancer: Hormones, Genetic Susceptibility and Medical Interventions
Paper: Links between Breast and Thyroid Cancer: Hormones, Genetic Susceptibility and Medical Interventions. Man Lu, et al. Cancers (Basel). 2022 Oct;14(20):5117. PMC9600751, F2

Caption: Thyroid hormone and estrogen-mediated signaling pathway.Estrogen and TH enhance nuclear localization of both THRɑ and ERɑ in breast cancer cells. Thyroid hormones facilitate the genomic effect of estrogen through ERa which bind estrogen response elements (ERE) []. Thyroid hormone and E2 regulate p53 and pRb(retinoblastoma protein) together (Left) []. TH can induce aberrant activation of MAP kinase and the PI3 kinase signaling pathways by binding ɑvß3 integrin as well. Metastasis and proliferation of BC is improved by increased C-myc, which is activated by the MAP kinase pathway []. TH could induce the high expression of hypoxia inducing factor 1 (HIF-1) and transform growth factor alpha (TGFα) in BC cell lines by activating the PI3K pathway (Right) [].
